RHEA:66916: tetradecanoate + reduced [NADPH--hemoprotein reductase] + O2 = 9-hydroxytetradecanoate + oxidized [NADPH--hemoprotein reductase] + H2O + H(+)

Left side:
- tetradecanoate: CHEBI:30807; formula C14H27O2, charge -1; SMILES CCCCCCCCCCCCCC(=O)[O-]
- reduced [NADPH--hemoprotein reductase]: GENERIC:11964; reactive part FMNH2 (CHEBI:57618)
- O2 [dioxygen]: CHEBI:15379; formula O2, charge 0; SMILES O=O
Right side:
- 9-hydroxytetradecanoate [9-hydroxymyristate]: CHEBI:167544; formula C14H27O3, charge -1; SMILES CCCCCC(O)CCCCCCCC(=O)[O-]
- oxidized [NADPH--hemoprotein reductase]: GENERIC:11965; reactive part FMN (CHEBI:58210)
- H2O [water]: CHEBI:15377; formula H2O, charge 0; SMILES O
- H(+) [hydron]: CHEBI:15378; formula H, charge 1; SMILES [H+]
Reaction SMILES (left to right): CCCCCCCCCCCCCC(=O)[O-].CC1=C(C)C=C2C(=C1)NC1=C(NC(=O)NC1=O)N2C[C@H](O)[C@H](O)[C@H](O)COP(=O)([O-])[O-].O=O>>CCCCCC(O)CCCCCCCC(=O)[O-].CC1=C(C)C=C2C(=C1)/N=C1/C(=O)[N-]C(=O)N=C1N2C[C@H](O)[C@H](O)[C@H](O)COP(=O)([O-])[O-].[H]O[H].[H+]
Status: approved, chemically balanced.

Enzymes curated in Swiss-Prot (1 proteins, 1 organisms):
- Homo sapiens (Human): CYP4Z1, Cytochrome P450 4Z1 (Q86W10; physiological direction left-to-right; experimental; PMID:29018033)

Literature: PMID:19090726
